Pathway: IMP biosynthesis via salvage pathway
Organism: Aciduliprofundum boonei (strain DSM 19572 / T469)

Class: Purine metabolism

Sub-pathway: IMP from hypoxanthine
Step 1 of 1: Hypoxanthine/guanine phosphoribosyltransferase, gene hpt (Aboo_0837), UniProt B5IAJ6, EC 2.4.2.8
  IMP + diphosphate = hypoxanthine + 5-phospho-alpha-D-ribose 1-diphosphate [RHEA:17973]
  GMP + diphosphate = guanine + 5-phospho-alpha-D-ribose 1-diphosphate [RHEA:25424]
  Location: Cytoplasm
  Function: Catalyzes a salvage reaction resulting in the formation of IMP that is energically less costly than de novo synthesis.
  Evidence for the pathway: by sequence model
